Organism: Mus musculus

Receptors in cell-cell communication lists:
1. Ackr2 (Atypical chemokine receptor 2): listed by Yuzwa 2016
2. Ackr4 (Atypical chemokine receptor 4): listed by Yuzwa 2016
3. Ccr7 (C-C chemokine receptor type 7): listed by Yuzwa 2016

Ligand: CCL21